Reaction: Minovincinine = (-)-tabersonine + H2O
Mass and charge balanced.

The same reaction in each source database:
- ModelSEED: H2O + Tabersonine = Minovincinine

Names: R05869

Source identifiers: ModelSEED rxn04100, ModelSEED rxn06989
MetaNetX MNXR149391
